A compound

[Properties]
  Formula: Ra
  Exact mass: 226.0254
  Mol weight: 226

This compound is Radium-226.
KEGG compound C16456

[Cross-references]
  CAS: 13982-63-3
  PubChem: 47205752
  ChEBI: 80504
  NIKKAJI: J2.802.628E
